Relations of Homo sapiens LINC00113 in Comparative Toxicogenomics Database, through Pathway Commons

LINC00113 is affected by propofol [PMID 35238236].